Reaction: 1D-myo-inositol 1,4,5-trisphosphate + 12dgr_BS = Phosphatidylinositol-4,5-bisphosphate + H2O
Not balanced or not checked.
Compounds:
- 1D-myo-inositol 1,4,5-trisphosphate (MNXM1103971; chebi:203600), C6H9O15P3, charge -6, SMILES O=P([O-])([O-])O[C@@H]1[C@H](O)[C@H](O)[C@@H](OP(=O)([O-])[O-])[C@H](OP(=O)([O-])[O-])[C@H]1O
- 12dgr_BS (MNXM468359; seedM:cpd29684)
- Phosphatidylinositol-4,5-bisphosphate (MNXM732420; seedM:cpd12582), C11H14O19P3*2, charge -5, SMILES [*]C(=O)OC[C@H](COP(=O)([O-])O[C@@H]1[C@H](O)[C@H](O)[C@@H](OP(=O)([O-])[O-])[C@H](OP(=O)([O-])[O-])[C@H]1O)OC([*])=O
- H2O (WATER; mnx:WATER), H2O, charge 0, SMILES [H]O[H]

The same reaction in each source database:
- ModelSEED: H2O + Phosphatidylinositol-4,5-bisphosphate = Ins(1,4,5)P3 + 12dgr_BS

Names: 1-phosphatidylinositol-4,5-bisphosphate phosphodiesterase 1; PLC1

Source identifiers: ModelSEED rxn30185
MetaNetX MNXR179157
